# HAT1 regulon

Organism: Saccharomyces cerevisiae S288c
Source: YEASTRACT+
Targets: 52 genes: 0 with DNA binding evidence, 52 with expression evidence, 0 with both
Sign: positive means that the factor raises the gene's expression

Microarray analysis - WT vs TF Deletion (indirect evidence; Reimand 2010, PMID 20385592). Strain BY4741; S288C; R1158. Condition: Standard YPD conditions Dataset ewxtracted from The Longhorn Array Database (LAD). Transcription factor gene deletion. Genes negatively regulated (27):
PHO5, TKL2, BIK1, SOR2, ARP10, PEX7, RAD30, JIP4, FIR1, YER076C, YGL109W, YGR111W, HXT1, SMT1, YJU2, RQT4, SKG1, PEP3, SKI2, RCH1, GCV2, NBA1, VIK1, MFM1, CTF19,
APL4, PHO11

Microarray analysis - WT vs TF Deletion (indirect evidence; Reimand 2010, PMID 20385592). Strain BY4741; S288C; R1158. Condition: Standard YPD conditions Dataset ewxtracted from The Longhorn Array Database (LAD). Transcription factor gene deletion. Genes positively regulated (25):
TYR1, RAD18, RDI1, GTT3, MOT2, PET122, YFR006W, YGL039W, CUP1-2, UBP7, ICT1, YLR101C, VPS34, YLR269C, NMA1, ERO1, FET4, YDJ1, HXT11, IFM1, AKR2, SWI1, SNF8, HAT1, YBR071W

Systematic name: YPL001W
Product: histone acetyltransferase catalytic subunit HAT1
